EC 2.7.1.165: glycerate 2-kinase (BRENDA) (part 2 of 2)
Reaction: ATP + D-glycerate = ADP + 2-phospho-D-glycerate

Protein in Picrophilus torridus: studied in [Reher 2006]
Substrates and products in Picrophilus torridus: ATP + (R)-glycerate -> ADP + 3-phospho-(R)-glycerate [Reher 2006]; the enzyme shows highest activity with D-glycerate (100%), and lower activity (34%) with L-glycerate [Reher 2006]
Cofactors in Picrophilus torridus: ATP [Reher 2006]
Metals and ions in Picrophilus torridus: Mg2+ (0.05 mM, most effective divalent cation) [Reher 2006]; Mg2+ can be replaced to some extent by Ni2+ (25%), Mn2+ (11%), and Co2+ (11%) [Reher 2006]; no activating effect of K+ [Reher 2006]
KM in Picrophilus torridus: 0.34 mM for (R)-glycerate [Reher 2006]; 0.5 mM for ATP [Reher 2006]
Specific activity in Picrophilus torridus: 0.07 µmol/min/mg (cell extract, at 50°C) [Reher 2006]; 358 µmol/min/mg (after 5114fold purification, at 50°C) [Reher 2006]
Subunits in Picrophilus torridus: homodimer (2 * 47500, gel filtration) [Reher 2006]
Molecular weight in Picrophilus torridus: 47500 Da (2 * 47500, gel filtration) [Reher 2006]; 50000 Da (SDS-PAGE, denatured enzyme) [Reher 2006]; 93000 Da (calculated from amino acid sequence) [Reher 2006]; 95000 Da (gel filtration, native enzyme) [Reher 2006]
pH optimum in Picrophilus torridus: 7.3 [Reher 2006]
Temperature optimum in Picrophilus torridus: 60 °C [Reher 2006]
pH stability in Picrophilus torridus: 5.6-8.6 (50% of activity at pH 5.6 and at pH 8.6) [Reher 2006]
Storage in Picrophilus torridus: 60°C, 100 mM Tris-HCl at pH 8.0, 2 h, no loss of activity [Reher 2006]; 70°C, 100 mM Tris-HCl at pH 8.0, 5 min, 50% loss of activity [Reher 2006]
Purification in Picrophilus torridus: Resource Phenyl column chromatography, Superdex 200 HiLoad 16/60 column gel filtration, and UNO-Q1 column chromatography [Reher 2006]
Names used in Picrophilus torridus: GCK [Reher 2006]; glycerate kinase (2-phosphoglycerate forming) [Reher 2006]

Protein in Escherichia coli: studied in [Hubbard 1998, Sims 2005, Zelcbuch 2015]; garK (P23524) [Fox 2020]
Natural substrates and products in Escherichia coli: ATP + (R)-glycerate -> ADP + 2-phospho-(R)-glycerate (enzymes in the (D)-glucarate/galactarate catabolic pathway) [Hubbard 1998]; ATP + D-glycerate -> ADP + 2-phospho-D-glycerate [Zelcbuch 2015]; ATP + D-glycerate -> ADP + 2-phospho-(R)-glycerate [Fox 2020]
Substrates and products in Escherichia coli: ATP + (R)-glycerate -> ADP + 2-phospho-(R)-glycerate [Hubbard 1998]; ATP + (R)-glycerate no activity with (S)-glycerate; products: ADP + 2-phospho-(R)-glycerate [Sims 2005]
KM in Escherichia coli: 0.051 mM for (R)-glycerate (pH 7.5, 22°C) [Hubbard 1998]; 0.061 mM for ATP (pH 7.5, 22°C) [Hubbard 1998]
kcat in Escherichia coli: 2.5 s-1 for ATP (pH 7.5, 22°C) [Hubbard 1998]; 2.5 s-1 for (R)-glycerate (pH 7.5, 22°C) [Hubbard 1998]
Variants in Escherichia coli: development of a microbial production platform in Escherichia coli to synthesize D-glyceric acid from D-galacturonate. The expression of uronate dehydrogenase (udh) from Pseudomonas syringae and galactarolactone isomerase (gli) from Agrobacterium fabrum, along with the inactivation of garK, encoding for glycerate kinase, enables D-glyceric acid accumulation by utilizing the endogenous expression of galactarate dehydratase (garD), 5-keto-4-deoxy-D-glucarate aldolase (garL), and 2-hydroxy-3-oxopropionate reductase (garR). Optimization of carbon flux through the elimination of competing metabolic pathways leads to the development of a DELTAgarKDELTAhyiDELTAglxKDELTAuxaC mutant strain that produces 4.8 g/l of D-glyceric acid from D-galacturonate, with an 83% molar yield. Cultivation in a minimal medium produces similar yields and demonstrates that galactose or glycerol serve as possible carbon co-feeds for industrial production, method overview [Fox 2020]
pH optimum in Escherichia coli: 7.5 (assay at) [Hubbard 1998]
Temperature optimum in Escherichia coli: 22 °C (assay at) [Hubbard 1998]
Stability in Escherichia coli: the enzyme does not require dithiothreitol to retain full activity [Sims 2005]; the enzyme retains full activity through at least one freeze–thaw cycle [Sims 2005]
Storage in Escherichia coli: 4°C, storage buffer containing 1 mM NaN3, enzyme retains full activity through prolonged storage [Sims 2005]
Application in Escherichia coli: synthesis synthesis of 2-phospho-D-glycerate, quickly, inexpensively [Sims 2005]; synthesis (a microbial production platform in Escherichia coli to synthesize D-glyceric acid from D-galacturonate represents an alternative for the production of D-glyceric acid, an industrially relevant chemical, that addresses current challenges in using acetic acid bacteria for its synthesis: increasing yield, enantio-purity and biological stability, overview) [Fox 2020]
Names used in Escherichia coli: D-glycerate-2-kinase [Sims 2005]; garK [Zelcbuch 2015, Fox 2020]; glxK [Zelcbuch 2015]; glycerate kinase [Zelcbuch 2015, Fox 2020]

Protein in Homo sapiens: studied in [Sass 2010]
Substrates and products in Homo sapiens: ATP + D-glycerate -> ADP + 2-phospho-D-glycerate [Sass 2010]
Function in Homo sapiens: malfunction (D-glyceric aciduria is caused by genetic deficiency of D-glycerate kinase) [Sass 2010]
Source tissue in Homo sapiens: blood plasma [Sass 2010]; urine [Sass 2010]
Variants in Homo sapiens: F483S (the mutant shows loss of enzyme activity. The mutation leads to D-glyceric acidemia) [Sass 2010]; F493C (the mutant shows loss of enzyme activity. The mutation leads to D-glyceric acidemia) [Sass 2010]; L510C (the mutant shows loss of enzyme activity. The mutation leads to D-glyceric acidemia) [Sass 2010]
Cloning in Homo sapiens: expressed in HEK-293 cells [Sass 2010]
Names used in Homo sapiens: D-glycerate kinase [Sass 2010]; Glyctk [Sass 2010]

Protein in Escherichia coli K-12: garK (P23524), glxK (P77364) [Bartsch 2008]
Substrates and products in Escherichia coli K-12: ATP + (R)-glycerate -> ADP + 2-phospho-(R)-glycerate [Bartsch 2008]
KM in Escherichia coli K-12: 0.056 mM for (R)-glycerate [Bartsch 2008]; 0.086 mM for (R)-glycerate [Bartsch 2008]; 0.121 mM for ATP [Bartsch 2008]; 0.2 mM for ATP [Bartsch 2008]
Names used in Escherichia coli K-12: class II GK [Bartsch 2008]; EcoGK1 [Bartsch 2008]

Protein in Synechocystis sp.: slr1840 (P73408) (strain PCC 6803) [Bartsch 2008]
Substrates and products in Synechocystis sp.: ATP + (R)-glycerate -> ADP + 2-phospho-(R)-glycerate [Bartsch 2008]
Activators (+) in Synechocystis sp.: dithiothreitol (activity is 10fold elevated by addition of 5 mM dithiothreitol to the enzyme assay) [Bartsch 2008]
KM in Synechocystis sp.: 0.043 mM for D-glycerate [Bartsch 2008]; 0.212 mM for ATP [Bartsch 2008]
Names used in Synechocystis sp.: slr1840 [Bartsch 2008]; SynGK [Bartsch 2008]

Protein in Saccharolobus solfataricus P2: studied in [Noh 2006]; SSO0666 (Q7LXP1) [Kouril 2013]
Natural substrates and products in Saccharolobus solfataricus P2: ATP + D-glycerate -> ADP + 2-phospho-D-glycerate (a key enzyme in the nonphosphorylative Entner-Doudoroff pathway in archaea. The glycerate kinase, with its unusual regulatory properties, seems to play a major role in controlling the flux between the glycolytic nonphosphorylative Entner-Doudoroff and the glycolytic/gluconeogenetic semiphosphorylative Entner-Doudoroff pathway) [Kouril 2013]
Substrates and products in Saccharolobus solfataricus P2: ATP + D-glycerate -> ADP + 2-phospho-D-glycerate [Noh 2006]; ATP + D-glycerate -> ADP + 2-phospho-D-glycerate (specific substrate) [Kouril 2013]; ATP + D-glycerate -> ADP + 2-phospho-D-glycerate (the enzyme is specific for D-glycerate. The enzyme shows cooperativity by D-glycerate and ATP. A good fit achieved from the kinetic model to the experimental data suggests a mechanism where two glycerate molecules bind to glycerate kinase and are converted to product, while a third binding site appears to be inhibitory. The model suggests that the inhibition appears to be due to the formation of an additional complex with very low activity at 80°C) [Kouril 2013]

Protein in Sulfurisphaera tokodaii 7: gck (Q96YZ3) [Liu 2009]
Natural substrates and products in Sulfurisphaera tokodaii 7: ATP + (R)-glycerate -> ADP + 2-phospho-(R)-glycerate (key enzyme in the Entner-Doudoroff pathway in archaea) [Liu 2009]
Substrates and products in Sulfurisphaera tokodaii 7: ADP + (R)-glycerate -> AMP + 2-phospho-(R)-glycerate (76% of the activity with GTP) [Liu 2009]; ATP + (R)-glycerate -> ADP + 2-phospho-(R)-glycerate (92% of the activity with GTP) [Liu 2009]; CTP + (R)-glycerate -> CDP + 2-phospho-(R)-glycerate (87% of the activity with GTP) [Liu 2009]; diphosphate + (R)-glycerate -> phosphate + 2-phospho-(R)-glycerate (63% of the activity with ATP) [Liu 2009]

Protein in Arabidopsis thaliana / Zea mays: studied in [Keech 2017]
Natural substrates and products in Arabidopsis thaliana / Zea mays: ATP + D-glycerate -> ADP + 2-phospho-D-glycerate [Keech 2017]
Names used in Arabidopsis thaliana / Zea mays: glycerate kinase [Keech 2017]; GLYK [Keech 2017]

Protein in Thermotoga maritima DSM 3109: TM_1585 (Q9X1S1) [Schwarzenbacher 2006, Hardt 2017]
Natural substrates and products in Thermotoga maritima DSM 3109: ATP + D-glycerate -> ADP + 2-phospho-(R)-glycerate [Hardt 2017]
Substrates and products in Thermotoga maritima DSM 3109: ATP + D-glycerate -> ADP + 2-phospho-(R)-glycerate (the enzyme shows selectivity and excellent enantioselectivity towards phosphorylation of the D-enantiomer of glyceric acid) [Hardt 2017]; biocatalytic phosphorylations catalyzed by recombinant glycerate-2-kinase are detected with quantitative 31P NMR spectroscopy using a phosphoenolpyruvate (PEP)/pyruvate kinase system for ATP regeneration, starting with racemic and the enantiopure D- and L-glycerate as substrate. Nearly 100% conversion of D-glycerate to D-glycerate-2-phosphate is observed. No activity with pure L-glycerate as substrate, DL-glycerate gives a 50% conversion with excellent enantioselectivity. Optimization of the reaction system for the biocatalytic phosphorylation of D-glyceric acid, upscaling, overview [Hardt 2017]

Protein in Thermotoga maritima ATCC 43589 / Thermotoga maritima JCM 10099: TM_1585 (Q9X1S1) [Hardt 2017]
Natural substrates and products in Thermotoga maritima ATCC 43589 / Thermotoga maritima JCM 10099: ATP + D-glycerate -> ADP + 2-phospho-(R)-glycerate [Hardt 2017]
Substrates and products in Thermotoga maritima ATCC 43589 / Thermotoga maritima JCM 10099: ATP + D-glycerate -> ADP + 2-phospho-(R)-glycerate (the enzyme shows selectivity and excellent enantioselectivity towards phosphorylation of the D-enantiomer of glyceric acid) [Hardt 2017]; biocatalytic phosphorylations catalyzed by recombinant glycerate-2-kinase are detected with quantitative 31P NMR spectroscopy using a phosphoenolpyruvate (PEP)/pyruvate kinase system for ATP regeneration, starting with racemic and the enantiopure D- and L-glycerate as substrate. Nearly 100% conversion of D-glycerate to D-glycerate-2-phosphate is observed. No activity with pure L-glycerate as substrate, DL-glycerate gives a 50% conversion with excellent enantioselectivity. Optimization of the reaction system for the biocatalytic phosphorylation of D-glyceric acid, upscaling, overview [Hardt 2017]

Protein in Hyphomicrobium sp.: studied in [Hill 1974]
Substrates and products in Hyphomicrobium sp.: ATP + (R)-glycerate -> ADP + 3-phospho-(R)-glycerate (product: 2-phosphoglycerate) [Hill 1974]
Specific activity in Hyphomicrobium sp.: 0.05 µmol/min/mg (30°C, pH 7.3) [Hill 1974]

Protein in Pseudomonas sp.: AM1, NCIB 9133 [Hill 1974]
Substrates and products in Pseudomonas sp.: ATP + (R)-glycerate -> ADP + 3-phospho-(R)-glycerate (product: 2-phosphoglycerate) [Hill 1974]
Specific activity in Pseudomonas sp.: 0.05 µmol/min/mg (30°C, pH 7.3) [Hill 1974]

References:
[Hubbard 1998] Hubbard, B.K.; Koch, M.; Palmer, D.R.J.; Babbitt, P.C.; Gerlt, J.A. Evolution of enzymatic activities in the enolase superfamily: characterization of the (D)-glucarate/galactarate catabolic pathway in Escherichia coli (1998), Biochemistry, 37, 14369-14375.
[Hill 1974] Hill, B.; Attwood, M.M. The purification of glycerate kinase from Hyphomicrobium sp. and Pseudomonas AM1: product identification (1974), J. Gen. Microbiol., 83, 187-190.
[Noh 2006] Noh, M.; Jung, J.H.; Lee, S.B. Purification and characterization of glycerate kinase from the thermoacidophilic archaeon Thermoplasma acidophilum: an enzyme belonging to the second glycerate kinase family (2006), Biotechnol. Bioprocess Eng., 11, 344-350.
[Reher 2006] Reher, M.; Bott, M.; Schoenheit, P. Characterization of glycerate kinase (2-phosphoglycerate forming), a key enzyme of the nonphosphorylative Entner-Doudoroff pathway, from the thermoacidophilic euryarchaeon Picrophilus torridus (2006), FEMS Microbiol. Lett., 259, 113-119.
[Bartsch 2008] Bartsch, O.; Hagemann, M.; Bauwe, H. Only plant-type (GLYK) glycerate kinases produce d-glycerate 3-phosphate (2008), FEBS Lett., 582, 3025-3028.
[Liu 2009] Liu, B.; Wu, L.; Liu, T.; Hong, Y.; Shen, Y.; Ni, J. A MOFRL family glycerate kinase from the thermophilic crenarchaeon, Sulfolobus tokodaii, with unique enzymatic properties (2009), Biotechnol. Lett., 31, 1937-1941.
[Sims 2005] Sims, P.A Reed, G.H.: Method for the enzymatic synthesis of 2-phospho-D-glycerate from adenosine 5'-triphosphate and D-glycerate via D-glycerate-2-kinase (2005), J. Mol. Catal. B, 32, 77-81.
[Kouril 2013] Kouril, T.; Wieloch, P.; Reimann, J.; Wagner, M.; Zaparty, M.; Albers, S.V.; Schomburg, D.; Ruoff, P.; Siebers, B. Unraveling the function of the two Entner-Doudoroff branches in the thermoacidophilic crenarchaeon Sulfolobus solfataricus P2 (2013), FEBS J., 280, 1126-1138.
[Sass 2010] Sass, J.O.; Fischer, K.; Wang, R.; Christensen, E.; Scholl-Buergi, S.; Chang, R.; Kapelari, K.; Walter, M. D-glyceric aciduria is caused by genetic deficiency of D-glycerate kinase (GLYCTK) (2010), Hum. Mutat., 31, 1280-1285.
[Keech 2017] Keech, O.; Gardeström, P.; Kleczkowski, L.; Rouhier, N. The redox control of photorespiration: From biochemical and physiological aspects to biotechnological considerations (2017), Plant Cell Environ., 40, 553-569.
[Zelcbuch 2015] Zelcbuch, L.; Razo-Mejia, M.; Herz, E.; Yahav, S.; Antonovsky, N.; Kroytoro, H.; Milo, R.; Bar-Even, A. An in vivo metabolic approach for deciphering the product specificity of glycerate kinase proves that both E. colis glycerate kinases generate 2-phosphoglycerate (2015), PLoS ONE, 10, e0122957.
[Schwarzenbacher 2006] Schwarzenbacher, R.; McMullan, D.; Krishna, S.; Xu, Q.; Miller, M.; Canaves, J.; Elsliger, M.; Floyd, R.; Grzechnik, S.; Jaroszewski, L.; Klock, H.; Koesema, E.; Kovarik, J.; Kreusch, A.; Kuhn, P.; McPhillips, T.; Morse, A.; Quijano, K.; Spraggon, G.; Stevens, R.C.; van den Bedem, H.; Wolf, G.; Hodgson, K.O.; Wooley, J.; Deacon, A.M.; Godzik, A.; Lesley, S.A.; Wilson, I.A. Crystal structure of a glycerate kinase (TM1585) from Thermotoga maritima at 2.70 A resolution reveals a new fold (2006), Proteins, 65, 243-248 .
[Hardt 2017] Hardt, N.; Kinfu, B.M.; Chow, J.; Schoenenberger, B.; Streit, W.R.; Obkircher, M.; Wohlgemuth, R. Biocatalytic asymmetric phosphorylation catalyzed by recombinant glycerate-2-kinase (2017), ChemBioChem, 18, 1518-1522 .
[Fox 2020] Fox, K.; Prather, K. Production of d-Glyceric acid from d-Galacturonate in Escherichia coli (2020), J. Ind. Microbiol. Biotechnol., 47, 1075-1081 .